Organism: Homo sapiens

Complexes listed under this subunit:
1. [this subunit] x2 [PDB; PDB:8b9x]
2. [this subunit] x2, DDRGK1 x2, UFC1 x2 [PDB; PDB:8c0d]
3. HT_DM_Cluster178: [this subunit], DDRGK1, CDK5RAP3 [Compleat, ComplexPortal, hu.MAP, hu.MAP2; PMID 36121123, 22036573, 37595036, 14755292, 38383785, 36543799, 38383789]

Subunit: UFL1